Protease 3 (ptrA, b2821, UniProt P05458)

Organism: Escherichia coli K-12 MG1655
EC: 3.4.24.55
Location: Periplasm
General function: Involved in catalytic activity
Specific function: Endopeptidase that degrades small peptides of less than 7 kDa, such as glucagon and insulin